iJN1463: tRNA Charging
Organism: Pseudomonas putida KT2440
23 reactions and 26 genes.

1. Arginyl-tRNA synthetase, EC 6.1.1.19
   L-Arginine + ATP + TRNA(Arg) => AMP + L-Arginyl-tRNA(Arg) + Diphosphate  (cytosol)
   Genes: argS
   KEGG R03646; MetaNetX MNXR95950

2. Cysteinyl-tRNA synthetase, EC 6.1.1.16, 6.1.1.15
   ATP + L-Cysteine + TRNA(Cys) => AMP + L-Cysteinyl-tRNA(Cys) + Diphosphate  (cytosol)
   Genes: cysS
   KEGG R03650; MetaNetX MNXR97018

3. Glutamyl-tRNA(Gln) amidotransferase, EC 6.3.5.7
   ATP + L-Glutamine + L-Glutamyl-tRNA(Gln) + H2O => ADP + L-Glutaminyl-tRNA(Gln) + L-Glutamate + H+ + Phosphate  (cytosol)
   Genes: gatB and gatA and gatC
   KEGG R03905; MetaNetX MNXR100256

4. Glutamyl-tRNA synthetase, EC 6.1.1.17, 6.1.1.24
   ATP + L-Glutamate + TRNA (Glu) => AMP + L-Glutamyl-tRNA(Glu) + Diphosphate  (cytosol)
   Genes: gltX
   KEGG R05578; MetaNetX MNXR100295

5. Glutaminyl-tRNA synthetase, EC 6.1.1.18
   ATP + L-Glutamine + TRNA(Gln) => AMP + L-Glutaminyl-tRNA(Gln) + Diphosphate  (cytosol)
   Genes: glnS
   KEGG R03652; MetaNetX MNXR100257

6. Glycyl-tRNA synthetase, EC 6.1.1.14
   ATP + Glycine + TRNA(Gly) => AMP + Glycyl-tRNA(Gly) + Diphosphate  (cytosol)
   Genes: glyS and glyQ
   KEGG R03654; MetaNetX MNXR100365

7. Histidyl-tRNA synthetase, EC 6.1.1.21
   ATP + L-Histidine + TRNA(His) => AMP + L-Histidyl-tRNA(His) + Diphosphate  (cytosol)
   Genes: hisS
   KEGG R03655; MetaNetX MNXR100643

8. Isoleucyl-tRNA synthetase, EC 6.1.1.5
   ATP + L-Isoleucine + TRNA(Ile) => AMP + L-Isoleucyl-tRNA(Ile) + Diphosphate  (cytosol)
   Genes: ileS
   KEGG R03656; MetaNetX MNXR100820

9. Leucyl-tRNA synthetase, EC 6.1.1.4
   ATP + L-Leucine + TRNA(Leu) => AMP + L-Leucyl-tRNA(Leu) + Diphosphate  (cytosol)
   Genes: leuS
   KEGG R03657; MetaNetX MNXR101053

10. Lysyl-tRNA synthetase, EC 6.1.1.6
   ATP + L-Lysine + TRNA(Lys) => AMP + L-Lysine-tRNA (Lys) + Diphosphate  (cytosol)
   Genes: lysS
   KEGG R03658; MetaNetX MNXR101264

11. Methionyl-tRNA synthetase, EC 6.1.1.10
   ATP + L-Methionine + TRNA(Met) => AMP + L-Methionyl-tRNA (Met) + Diphosphate  (cytosol)
   Genes: metG
   KEGG R03659; MetaNetX MNXR101488

12. Methionyl-tRNA formyltransferase, EC 2.1.2.9
   10-Formyltetrahydrofolate + L-Methionyl-tRNA (Met) => N-Formylmethionyl-tRNA + H+ + 5,6,7,8-Tetrahydrofolate  (cytosol)
   Genes: fmt
   KEGG R03940; MetaNetX MNXR99604

13. Phenylalanyl-tRNA synthetase, EC 6.1.1.20
   ATP + L-Phenylalanine + TRNA(Phe) => AMP + L-Phenylalanyl-tRNA(Phe) + Diphosphate  (cytosol)
   Genes: pheS and pheT
   KEGG R03660; MetaNetX MNXR102634

14. Prolyl-tRNA synthetase, EC 6.1.1.15
   ATP + L-Proline + TRNA(Pro) => AMP + Diphosphate + L-Prolyl-tRNA(Pro)  (cytosol)
   Genes: proS
   KEGG R03661; MetaNetX MNXR103208

15. Seryl-tRNA synthetase, EC 6.1.1.11
   ATP + L-Serine + TRNA(Ser) => AMP + Diphosphate + L-Seryl-tRNA(Ser)  (cytosol)
   Genes: serS
   KEGG R03662; MetaNetX MNXR104350

16. Seryl-tRNA synthetase (selenocystein), EC 6.1.1.11
   ATP + L-Serine + TRNA(SeCys) => AMP + Diphosphate + L-Seryl-tRNA(Sec)  (cytosol)
   Genes: serS
   MetaNetX MNXR104309

17. Selenocysteine synthase, EC 2.9.1.1
   Selenophosphate + L-Seryl-tRNA(Sec) => H+ + Phosphate + L-Selenocysteinyl-tRNA(Sec)  (cytosol)
   Genes: selA
   KEGG R08219; MetaNetX MNXR104314

18. Threonyl-tRNA synthetase, EC 6.1.1.3
   ATP + L-Threonine + TRNA(Thr) => AMP + Diphosphate + L-Threonyl-tRNA(Thr)  (cytosol)
   Genes: thrS
   KEGG R03663; MetaNetX MNXR104848

19. Tryptophanyl-tRNA synthetase, EC 6.1.1.2
   ATP + TRNA(Trp) + L-Tryptophan => AMP + Diphosphate + L-Tryptophanyl-tRNA(Trp)  (cytosol)
   Genes: trpS
   KEGG R03664; MetaNetX MNXR104948

20. Tyrosyl-tRNA synthetase, EC 6.1.1.1
   ATP + TRNA(Tyr) + L-Tyrosine => AMP + Diphosphate + L-Tyrosyl-tRNA(Tyr)  (cytosol)
   Genes: tyrS
   KEGG R02918; MetaNetX MNXR105001

21. Valyl-tRNA synthetase, EC 6.1.1.9
   ATP + TRNA(Val) + L-Valine => AMP + Diphosphate + L-Valyl-tRNA(Val)  (cytosol)
   Genes: valS
   KEGG R03665; MetaNetX MNXR105186

22. Alanyl-tRNA synthetase, EC 6.1.1.7
   L-Alanine + ATP + TRNA(Ala) => L-Alanyl-tRNA(Ala) + AMP + Diphosphate  (cytosol)
   Genes: alaS
   MetaNetX MNXR95701

23. Aspartyl-tRNA synthetase, EC 6.1.1.12, 6.1.1.23
   L-Aspartate + ATP + TRNA(Asp) => AMP + L-Aspartyl-tRNA(Asp) + Diphosphate  (cytosol)
   Genes: aspS
   KEGG R05577; MetaNetX MNXR96101

Genes: argS, cysS, fmt, gatB, gatA, gatC, glnS, gltX, glyS, glyQ, hisS, ileS, leuS, lysS, metG, pheS, pheT, proS, selA, serS, thrS, trpS, tyrS, valS, alaS, aspS